# Sdc2 (syndecan 2)

Organism: Rattus norvegicus
Source: PhosphoSitePlus regulatory sites

Modified sites with a known effect (2):
- Y179 phosphorylation: RKKDEGSyDLGERKP | domain Syndecan | function: molecular association, regulation | process: cytoskeletal reorganization | protein binding: EphB2 (induced) | PMID 11580899
- Y191 phosphorylation: RKPSSAAyQKAPTKE | domain Syndecan | function: molecular association, regulation | process: cytoskeletal reorganization | protein binding: EphB2 (induced) | PMID 11580899

Protein type: Cell adhesion; Cell surface; Membrane protein, integral; Motility/polarity/chemotaxis
UniProt: P34900
